Organism: Saccharomyces cerevisiae S288c
Source: YEASTRACT+ (part 1 of 2)
Targets: 3399 genes: 0 with DNA binding evidence, 3399 with expression evidence, 0 with both
Sign: positive means that the factor raises the gene's expression

RNA-seq analysis - TF Over-expression vs WT (indirect evidence; Cromie 2017, PMID 28673928). Strain F45. Condition: Yeast cultures were grown in synthetic (SM) or rich (YP) medium to OD 600 of 1.0. Genes negatively regulated (1726):
NHP6B, YBR090C, TIM12, PHO5, RXT2, MMS4, FES1, EXO84, SIF2, SND3, RAD16, MUD1, OPY1, BMT2, MAK5, RPB5, CNS1, CDC28, YSY6, ARL1, UBS1, POP7, SSE2, NPL4, UMP1,
EHT1, SMP1, YPC1, NTC20, AIM4, BEM1, COS111, LDH1, ATG12, OM14, SWC5, PBP2, DAD3, ERT1, YBR242W, ISW1, ENP1, SRB6, MTC4, RCF3, POP4, SHG1, YBR259W, RGD1, MIC12,
YPT10, REI1, SLM6, SDH8, BSD2, KRR1, PEX34, KAR4, PBN1, APA1, SPS22, POF1, SRO9, GFD2, GRX1, STE50, RRP7, FUS1, HBN1, YCL021W-A, YCL001W-B, YCR001W, CIT2, RVS161, ADY2,
CTO1, HTL1, RHB1, RIM1, RBK1, BUD5, MATALPHA2, TAH1, BUD31, RAD18, RSA4, AHC2, TRX3, CSM1, YCR087C-A, YCR090C, OCA4, HMRA1, GIT1, ADH7, THI13, GYP7, MFG1, PTP1, NOP6,
NHP2, TRM8, MGT1, ASF2, INH1, DLD2, PAR32, UGX2, FAP7, CDC36, MSH5, SAS10, NOP14, RPN5, YDL144C, RDI1, RPL41B, SRF1, STF1, RPP1B, VCX1, PCL2, HNT1, HEM25, IWR1,
YDL114W, ATG20, RRP42, TMA17, MSS2, PHO2, NSE4, QRI7, BUG1, SNU23, RPN6, SRP14, NDE2, CBS1, PEX19, SYO1, RPS29B, TSR1, YDL057W, LHP1, KNH1, PRM7, BSC1, PUS9, RPN4,
CDC7, YDL012C, GRX6, YDL009C, APC11, RPT2, ATP16, NHP10, YRB1, RCR2, RAD57, MAF1, SOK1, GAL3, PSF1, FAL1, NSI1, LYS14, YDR042C, NRG1, RPC11, DET1, CDC34, PST1, MAK21,
AIM7, RRG1, OCA6, DOS2, PAA1, SNF11, PPH3, SHU2, TFB5, RRP8, AFR1, SSS1, RRP1, UBC13, GRX3, BMH2, ARX1, SPO71, YDR114C, DPB4, INO2, FIN1, RUB1, MTQ2, CTH1,
GIR2, ENT5, RPA14, YDR157W, ACL4, NBP2, CWC15, TRM82, TAF10, CDC37, STB3, HSP42, UBC1, CSN9, SCC2, PLP1, ATC1, UPS3, CAB5, YDR209C, UPC2, AHA1, SPR28, MFB1, YDR222W,
CRF1, SIR4, PEX5, TRS23, CTA1, HSP78, SWM1, CCC2, DON1, RTT103, BFR2, HNT2, SRB7, GIC2, SSF2, PIB1, OMS1, YFT2, SWA2, DAD4, TIM11, PEP7, UTP4, RQC1, MRX8,
FCF1, SBE2, CNL1, EAF1, BCP1, SEM1, CDC40, FRQ1, PHO92, ATP17, SDH6, ATO3, MUS81, SHE9, RPT3, NCB2, MRP20, RRP17, HKR1, DYN2, RPN9, TIF35, LRS4, YDR444W, RPS17B,
UTP6, TFB3, MFA1, STP1, RMT2, SDC1, PRP3, SNM1, CWC21, VPS60, IZH1, PUF6, ITR1, RPL37B, SAM2, LPP1, SPG3, PSP1, SMT3, SDH7, EMI1, GRX2, YDR514C, SLF1, SPS1,
RBA50, QCR7, FDC1, IRC4, DLD3, HPA3, PRB1, SOM1, HHY1, CYC7, RAD23, MTC7, SNU13, TIM9, MMS21, EAF5, GIM4, NOP16, PMI40, NUG1, TMA20, YER010C, TIR1, PRE1, BUD25,
FAA2, SBH2, GPA2, YAT2, SMB1, CHZ1, YER034W, EDC2, ARB1, HVG1, YER039C-A, MXR1, SPO73, SAP1, ISD11, RSM18, PIC2, RPL34A, ICL1, RGI1, MOT2, VTC1, YOS1, YER079W, IES5,
TSC11, AIM11, SHC1, UBC6, SSA4, RTT105, MAM1, SCS2, NSA2, LCP5, VFA1, COM2, YER135C, YER137C, YER138W-A, RTR1, UBP5, FTR1, LSM5, SPT15, PEA2, BEM2, BUR6, SPT2, GCG1,
BCK2, ADK2, YER181C, TOG1, PUG1, SNZ3, THI5, SWP82, EMP47, FMP32, YPT1, MOB2, BUD27, GAT1, GNA1, MDJ1, HSP12, IES1, HXT10, AUA1, SEC4, SPB4, DEG1, LOC1, YPI1,
RPN11, FAR7, MIC19, DCV1, ECO1, QCR6, YFR035C, CDC26, ERJ5, IRC6, KGD4, RPN12, MNT2, ADH4, RAI1, TAD1, HAP2, EMC4, YGL230C, EDC1, MDM34, KIP3, NCS6, YPT32, POX1,
YGL204C, DSD1, HOS2, COX13, RPS26A, YGL185C, MND1, GTS1, ATG1, ROK1, CUP2, RAD54, SUT1, ARI1, RRT6, MRM2, PCL10, SNT2, YGL118C, CDC20, NSA1, YGL108C, MLC1, ARC1, YGK1,
USE1, NBP35, LIF1, MMS2, LCL3, YGL081W, MPC1, DBP3, RPB9, RAD6, SDS23, TYW3, TIF4632, RPT6, ALG13, RIM8, RNA15, DST1, MIG1, HOP2, AGA2, CGR1, PIB2, JAC1, BIL2,
SCL1, BRP1, RPN14, EFM5, TFG2, PRP18, ECT1, STF2, MSB2, YGR016W, DPC29, THG1, POP6, TIM21, YGR039W, KSS1, MTE1, TAM41, UFD1, SCM4, FMP48, RSC1, LST7, GID10, YGR067C,
UPF3, YGR079W, SLX9, PRP31, RRP46, GTF1, NOP7, CLD1, COG2, PPT1, SYF2, PRE9, LSB1, VPS62, BTN2, ENP2, ECL1, GPC1, RSR1, YGR153W, GTO1, MTR3, NSR1, RTS3, RBG2,
CBP4, SKI6, FYV8, MVB12, YGR210C, ZPR1, SMI1, BNS1, MIC26, KEL2, PEX21, MPC3, LSC2, SDA1, CPD1, SOL4, MGA1, RIE1, NOP19, PUP2, RAD2, HUA1, SLH1, EFG1, RNH70,
SCW4, PXR1, UPA1, ARN2, VMR1, GOS1, OPI1, APM2, OTU2, PRS3, YAP3, HSE1, OSH7, QCR10, LEU5, TCD1, GPA1, TIM10, STP2, DIA4, VPS29, ARD1, SLT2, VMA10, BCD1,
DOG2, FSH1, COX6, CIC1, CUP1-1, CUP1-2, CPR2, VMA22, RRP3, SSF1, RRP4, NOP10, PPE1, NMD2, LRP1, RPF1, GAR1, HXT1, GEP4, SBE22, GRE3, CDC12, UBA4, ORC6, ANS1,
IGO2, WSS1, YHR138C, RPL42B, CHS7, RPC10, IMP3, SPO12, LIN1, REC104, PEX18, DBP8, NMD3, OYE2, SSP1, PFS1, EGD2, UTP9, SKN7, CRG1, YHR214W, IMA3, SOA1, POT1, BNR1,
MCM10, TPM2, ASG1, RRT14, SIM1, POG1, RPI1, RHO3, PRM5, HPM1, MOB1, SLM1, SHQ1, YIL102C, BMT5, UTP25, SEC28, FIS1, EFM4, YRB2, ARC15, RGI2, MMF1, PKP1, GVP36,
CAP2, EMC5, FAF1, BAR1, DOT5, FAA3, NAS2, BET1, SGN1, STS1, YAP5, FLO11, INA22, MND2, YVH1, DAL1, NUC1, NCE101, PRP21, RPL39, MNN5, PFD1, SWI3, KRE9, RFA3,
TOH1, ASG7, HSP150, CIS3, INO1, SNA3, DAS1, RPA34, SMT1, SFH5, ROQ1, RPB4, MTC1, ALB1, NCA3, GZF3, UTP10, PRM10, YJL107C, IME2, GSM1, LSB6, CHS6, SAP185, APS3,
MAD3, COX16, PRE3, MPP10, SUI2, CAL4, PEX39, TMA22, ESS1, REC107, LSM8, SSC1, TAH11, ANB1, CYC1, ISY1, RAD7, HIT1, YJR056C, YAE1, RFC2, MOG1, YJR079W, EAF6, TMH11,
STE18, BIR1, GRR1, FIP1, IME1, RPL43B, SFC1, JJJ3, YUH1, AIM25, SOD1, JHD2, EFM3, MCM22, IPA1, MGM101, JEN1, URA1, YRA2, CBT1, ADD66, YKT6, MIA40, CNB1, HYM1,
FAT3, MTR2, COY1, STE3, SNU114, EBP2, MRPL38, YKL162C, ELF1, RCN1, RPS27A, DBR1, RPC25, LTV1, MRP8, CTK1, RCI50, PGM1, SRP21, KTI12, HAP4, GFA1, APE1, UTP11, CWP2,
YJU2, CAB3, RRP14, SMY1, DHR2, MUD2, YKL063C, BLI1, CSE4, MMO1, PHD1, SPC42, NFU1, AIM26, TCD2, CDC16, MAK11, MFI2, ATP7, ARC19, MRT4, CAP1, SFT1, DID4, MET14,
PAP1, YKR005C, MEH1, FOX2, TOF2, PRY2, MIC60, VPS51, NTR2, DBP7, SET3, DID2, YKR041W, UTH1, YKR045C, TRM2, UTP30, KTR2, TFA2, DRE2, SIS2, YKR075C, VPS501, RPF2, OMA1,
TGL4, PXL1, SRL3, PCK1, BAS1, SIR1, FLO10, VBA5, MMP1, GTT2, YLL056C, YCT1, YLL053C, AQY2, LDB18, ATG10, UBI4, HSP104, SSA2, EMC6, SOF1, DRS1, CMS1, NSE1, RLP24,
TEN1, PPR1, PML1, PSR2, IRC25, SNF7, COX12, AFB1, NFG1, FCF2, IES3, OSW2, ERG3, FYV7, RFU1, BUD20, BOS1, SIC1, HRT3, ICT1, LCL2, REA1, REX3, YLR108C, CCW12,
MSL5, TML25, SRN2, YPS1, YPS3, YLR122C, YLR126C, DCN1, USB1, CKI1, SLX4, TIS11, PUT1, RMP1, SMD3, STM1, PCD1, ACS2, RNH203, PUS5, UPS2, DPH5, IDP2, CBF5, RFX1,
RPL37A, MMR1, NCW2, PBA1, YKE2, HMX1, ATG38, CRR1, FRE1, CPR6, RSA3, UTP13, IFH1, UCC1, YLR225C, CDC42, GPN3, IRC20, SSP120, NDL1, YLR255C, YLR257W, LCB5, VPS63, TMA7,
DBP9, YLR278C, RSO55, ECI1, YLR287C, RPS30A, ATP14, YHC1, UBC12, CDA1, CDA2, MRPL15, BUD6, CWC24, YLR326W, TMA10, NMA1, MID2, SGD1, GAS2, CIS1, BUD8, YLR358C, YLR363W-A, RPS22B,
MDM30, ARC18, FBP1, CCW14, COX8, DUS3, CTR3, BER1, PUN1, VPS36, ATG23, TSR2, LSM3, RPL6B, FPR4, YLR456W, NBP1, YML131W, ERO1, COX14, TUB3, GTR1, YML119W, DAT1, ZDS2,
YML108W, PML39, SEC65, RAD10, GIM5, UTP14, UFO1, ALO1, ATP18, CFF1, FPR3, RPL6A, TEM1, SPC2, CYB2, TAF11, RAD33, ERG6, TRM12, MIX17, MVP1, ADI1, HXT2, BUD22, PEX9,
UBC7, TAP42, RSF1, RCH1, SUB1, YET2, ARG80, MCM1, ERB1, FAR3, FET3, SEN15, KAR5, AVO2, NAT4, MOT3, IRC21, VPS20, YMR084W, YMR085W, MTG1, ATP25, SRT1, SPG4, MED11,
MGR3, NCW1, EPO1, ECM16, RRB1, JLP2, ERG29, PSO2, TIF34, TPP1, HLJ1, EAR1, DDR48, SIP18, CTL1, ADD37, RTP1, HSC82, SGS1, GYL1, MRPL24, ICY1, VTI1, CIK1, CLN1,
MGL2, DML1, CEF1, FSH2, MRPL44, RPS10B, FUS2, TAF9, DFG5, RNT1, YHM2, ADG3, COA6, GTO3, HOR7, COX7, TIF11, YMR265C, RSN1, PRP24, TMA23, GPI12, RIT1, MRPL33, HAS1,
LIP1, YME2, ADH2, SCW10, UPA2, GLC8, PRE5, DIA1, YMR316C-A, SNO2, SNZ2, THI12, HXT14, PFS2, KRI1, TRF5, RFC3, PCL1, CUS2, POP3, HCH1, ALP1, IST1, LTO1, ATX1,
GIS2, RTC4, TEX1, MRPL17, VPS75, CWC25, SUI1, CSL4, PDR16, ELA1, JJJ1, CNM67, ATG4, RRG9, MRX7, MER1, YNL208W, RTT106, SPS18, PSY2, SLZ1, YNL193W, CHS1, DUG3, UBP10,
IPI3, RHO5, MRPL22, NOP13, MDG1, FMP41, IBD2, YNL162W-A, IGO1, CUZ1, INN1, RPC31, PGA2, LSM7, MFA2, YNL143C, AAH1, EAF7, FYV6, CPT1, NMA111, MRP35, TOM70, NCS2, MLS1,
DMA2, RPC19, DBP2, CYB5, NOP15, YAF9, MET4, MIC27, PHO23, RPS7B, YNL092W, RHO2, SNN1, END3, SAL1, TPM1, NIS1, IMP4, TOM7, YDJ1, MTQ1, GCD10, YNL058C, OCA2, MSG5,
COX5A, SNI445, SLM2, BDP1, NCE103, SIW14, CRZ1, RCM1, PBI2, SPO1, IDP3, SIS1, LST8, RLP7, DOM34, CIT1, ATO2, ATG3, CSE2, SMM1, RCF2, ARE2, MPP6, CPR8, ZNG1,
PPG1, ZRG17, MVD1, AGA1, TRM112, MSO1, NOG2, ESF2, YNR068C, CSS3, IMA2, ZPS1, GRE2, NOP8, RRP40, CDC33, MED7, YOL131W, YGK3, RPL25, MDH2, TRM13, MSN1, PTH4, SKM1,
MSB4, MDY2, ZEO1, INO4, TPT1, TRM10, MHF1, ATG34, ATG19, ATP19, BRX1, SDH5, HST1, PSH1, AIM39, LDS2, NTG2, NOP12, RPS15, PRE6, OPI10, SIL1, GAS5, YOL029C, YAP7,
TOS7, CMK2, IRC10, RCL1, MDM12, COQ10, TOP1, RPB11, YSP3, UTP23, TSR3, SGT2, SLG1, YOR008C-A, YOR019W, HSP10, BUB3, STI1, PEP12, CYC2, CUE5, IRC23, RSB1, ETT1, TMC1,
NOB1, SLD7, CKA2, YOR062C, YNG1, VPS5, UFE1, SKI7, RTS2, BUD21, VPS21, TMA46, RKI1, YOR097C, CRC1, RAS1, VAM3, RGS2, YOR111W, RIO1, PFY1, IAH1, BAG7, PNO1, SPP2,
PDR5, SLP1, PUP1, SME1, DDP1, SWT1, MED4, MPC54, SYC1, DCI1, MSB1, IES4, LIP5, MCA1, NOC2, RET1, PTP2, NPT1, RPB10, SPR2, AIM41, RCN2, RPB8, WTM1, YOR238W,
ESA1, SRL1, CLP1, TMA16, OSW1, CDC31, HNT3, RBL2, HRK1, YOR268C, YTM1, MOD5, CAF20, HEM4, RFM1, PLP2, YOR283W, RDL1, RRP36, MPD1, YOR289W, RRS1, YOR296W, MUM3, MBF1,
RAX1, YOR302W, CPA1, BIL1, RRG7, SPS4, YOR314W, SFG1, COT1, FAA1, FRT1, SNC2, YOR338W, TYE7, PYK2, PUT4, MNE1, TFB6, CIR2, SCP1, MRS6, NDD1, ALD4, YOR376W, RDR1,
FRE3, FIT2, FIT3, YOR385W, YOR389W, HSP33, HSP32, YPL278C, ATP15, DIM1, DIP5, CUB1, APM1, THI21, ATG41, SRP68, IQG1, CIN2, HSP82, YAR1, SUI3, NSL1, SSO1, YPL229W, LEA1,
PUS1, NIP7, HRR25, AFT2, CSM4, RSA1, CTI6, CBC2, CUP9, TRE1, DAP1, MEX67, MRX4, SVS1, PET20, AIM44, PRM4, RRD2, PRP46, ATG5, PPT2, PXA1, NOP53, FRK1, SPP1,
TAF14, IDI1, YPL113C, DPC25, SSE1, INA17, NOG1, RLM1, YPL088W, ELP3, SEN54, ATP4, YPL071C, YPL068C, CWC27, ALD6, LCL1, LGE1, KTR6, OAZ1, ARL3, ELC1, NOP4, SSN3, SKS1,
RMI1, ULP1, MRPS16, TAF3, RQC2, CHL1, AEP3, PDH1, HAL1, ICL2, HAA1, SUT2, YPR014C, YPR015C, DSS4, RLF2, ATP20, EAF3, CCL1, NTO1, GLN1, RPL43A, JID1, YPR064W, ROX1,
SPE3, NOT5, LTP1, OPY2, YPR078C, DIB1, MDM36, YPR084W, ASA1, RDS3, SNT309, PRE2, YTH1, MRD1, RRG8, CTR1, YLH47, SCD6, SPN1, MSS18, RRP15, NOC4, YPR148C, SUE1, URN1,
MAY24, PIN3, CUR1, RHO1, MRP2, BSP1, YPR172W, VPS4, CSA1, PRP4, AOS1, SMX3, RPO26, MLC2, RPC82, QCR2, AQY1, HPA2, ARR2, COX1, SNR84, SNR86, SNR87, ECM1, PEX22,
ACS1, BOL3, BOL1, SNC1, SAW1, MAK16, LDS1, NTG1, SYN8, DEP1, SWC3, SSA1, EFB1, BUD14, YAR064W, YAR066W, YAR068W, PHO11, MIX23, MRX3, ROX3, SCS22, MRP21, TEL1, SSA3,
KTI11, YBL071C, PRS4, SKT5, YEL1, CMC2, IAI11, PTH2, YBL055C, TOD6, ECM13, FUI1, PRE7, URA7, STU1, YBL029C-A, YBL029W, YBL028C, LSM2, RRN10, MCM2, HAP3, FUS3, LAA2, LDB7,
GPI18, RCR1, GRX7, FUR4, ETR1, CDS1, RKM3, HMT1, FIG1, GIP1, ZTA1, FMP23, REG2, MUM2, TSC3, YBR062C, CNM1, ECM2, NRG2, TIP1, TAT1, ALG14, YBR071W, HSP26, RPG1,
UBC4, TEC1, YBR085C-A, SIP4, EXO70, IML2, DLS1, MTR4, CHM7, RTT101, LOH1, IRC18, SNX4, TAD2, KAR2, HCA4, BET4, MAD2, ECM19, COQ21, TYC1, YCL012C, YDR003W-A, YDR034C-D, MHF2,
PCC1, SNR19, YDR034C-C, SNR17B, YDR210W-A, YER188C-A, SNR17A, YGR038C-B, SNR190, YGR027W-A, YGR161C-C, RUF5-2, LSO2, YGR240C-A, YHR022C-A, CMI7, DPI8, MCO6, LSO1, LLP1, SNR14, HSK3, DPA10, YLR361C-A, YML045W,
YSF3, SNR10, SNR18, DGR1, MIP6, MCO10, SNR13, YOR192C-A, YOR343W-B, YOR316C-A, YOR343W-A, COA2, LSR1, SPO24, SNR128, MNC1, 15S_RRNa, 21S_RRNa, SNR3, SNR31, SNR33, SNR34, SNR37, SNR4, SNR40,
SNR57, SNR62, SNR68, SNR7-S, SNR75, SNR76, SNR77, SNR78, SNR8, SUF6, SUS1, YDR210W-B, YDR261W-A, YDR261W-B, YGR161W-A, YGR161W-B, YGR174W-A, YHR213W-B, YML045W-A, YMR050C, YMR051C, YOR192C-B, YOR192C-C, YNCO0029C, YNCG0023C,
YNCD0020W, YNCE0021C, RPR1, SCR1, MIN6, ADF1, SNR85, ICR1, PWR1, RUF20, COX26, WIP1, FMP49, MIN7, CMI8, YER145C-A, DPC13, YLR146W-A, YPR145C-A, YNCL0039W, RUF5-1, YHR054C-B, YKL104W-A, YHR052C-B, YMR008C-A,
YJR107C-A

RNA-seq analysis - TF Over-expression vs WT (indirect evidence; Cromie 2017, PMID 28673928). Strain F45. Condition: 4 days of growth on YPD (with 2% glucose plus G418 to maintain plasmid selection) plates at 30 °C. Transcription factor gene overexpression. Genes negatively regulated (1726):
NHP6B, YBR090C, TIM12, PHO5, RXT2, MMS4, FES1, EXO84, SIF2, SND3, RAD16, MUD1, OPY1, BMT2, MAK5, RPB5, CNS1, CDC28, YSY6, ARL1, UBS1, POP7, SSE2, NPL4, UMP1,
EHT1, SMP1, YPC1, NTC20, AIM4, BEM1, COS111, LDH1, ATG12, OM14, SWC5, PBP2, DAD3, ERT1, YBR242W, ISW1, ENP1, SRB6, MTC4, RCF3, POP4, SHG1, YBR259W, RGD1, MIC12,
YPT10, REI1, SLM6, SDH8, BSD2, KRR1, PEX34, KAR4, PBN1, APA1, SPS22, POF1, SRO9, GFD2, GRX1, STE50, RRP7, FUS1, HBN1, YCL021W-A, YCL001W-B, YCR001W, CIT2, RVS161, ADY2,
CTO1, HTL1, RHB1, RIM1, RBK1, BUD5, MATALPHA2, TAH1, BUD31, RAD18, RSA4, AHC2, TRX3, CSM1, YCR087C-A, YCR090C, OCA4, HMRA1, GIT1, ADH7, THI13, GYP7, MFG1, PTP1, NOP6,
NHP2, TRM8, MGT1, ASF2, INH1, DLD2, PAR32, UGX2, FAP7, CDC36, MSH5, SAS10, NOP14, RPN5, YDL144C, RDI1, RPL41B, SRF1, STF1, RPP1B, VCX1, PCL2, HNT1, HEM25, IWR1,
YDL114W, ATG20, RRP42, TMA17, MSS2, PHO2, NSE4, QRI7, BUG1, SNU23, RPN6, SRP14, NDE2, CBS1, PEX19, SYO1, RPS29B, TSR1, YDL057W, LHP1, KNH1, PRM7, BSC1, PUS9, RPN4,
CDC7, YDL012C, GRX6, YDL009C, APC11, RPT2, ATP16, NHP10, YRB1, RCR2, RAD57, MAF1, SOK1, GAL3, PSF1, FAL1, NSI1, LYS14, YDR042C, NRG1, RPC11, DET1, CDC34, PST1, MAK21,
AIM7, RRG1, OCA6, DOS2, PAA1, SNF11, PPH3, SHU2, TFB5, RRP8, AFR1, SSS1, RRP1, UBC13, GRX3, BMH2, ARX1, SPO71, YDR114C, DPB4, INO2, FIN1, RUB1, MTQ2, CTH1,
GIR2, ENT5, RPA14, YDR157W, ACL4, NBP2, CWC15, TRM82, TAF10, CDC37, STB3, HSP42, UBC1, CSN9, SCC2, PLP1, ATC1, UPS3, CAB5, YDR209C, UPC2, AHA1, SPR28, MFB1, YDR222W,
CRF1, SIR4, PEX5, TRS23, CTA1, HSP78, SWM1, CCC2, DON1, RTT103, BFR2, HNT2, SRB7, GIC2, SSF2, PIB1, OMS1, YFT2, SWA2, DAD4, TIM11, PEP7, UTP4, RQC1, MRX8,
FCF1, SBE2, CNL1, EAF1, BCP1, SEM1, CDC40, FRQ1, PHO92, ATP17, SDH6, ATO3, MUS81, SHE9, RPT3, NCB2, MRP20, RRP17, HKR1, DYN2, RPN9, TIF35, LRS4, YDR444W, RPS17B,
UTP6, TFB3, MFA1, STP1, RMT2, SDC1, PRP3, SNM1, CWC21, VPS60, IZH1, PUF6, ITR1, RPL37B, SAM2, LPP1, SPG3, PSP1, SMT3, SDH7, EMI1, GRX2, YDR514C, SLF1, SPS1,
RBA50, QCR7, FDC1, IRC4, DLD3, HPA3, PRB1, SOM1, HHY1, CYC7, RAD23, MTC7, SNU13, TIM9, MMS21, EAF5, GIM4, NOP16, PMI40, NUG1, TMA20, YER010C, TIR1, PRE1, BUD25,
FAA2, SBH2, GPA2, YAT2, SMB1, CHZ1, YER034W, EDC2, ARB1, HVG1, YER039C-A, MXR1, SPO73, SAP1, ISD11, RSM18, PIC2, RPL34A, ICL1, RGI1, MOT2, VTC1, YOS1, YER079W, IES5,
TSC11, AIM11, SHC1, UBC6, SSA4, RTT105, MAM1, SCS2, NSA2, LCP5, VFA1, COM2, YER135C, YER137C, YER138W-A, RTR1, UBP5, FTR1, LSM5, SPT15, PEA2, BEM2, BUR6, SPT2, GCG1,
BCK2, ADK2, YER181C, TOG1, PUG1, SNZ3, THI5, SWP82, EMP47, FMP32, YPT1, MOB2, BUD27, GAT1, GNA1, MDJ1, HSP12, IES1, HXT10, AUA1, SEC4, SPB4, DEG1, LOC1, YPI1,
RPN11, FAR7, MIC19, DCV1, ECO1, QCR6, YFR035C, CDC26, ERJ5, IRC6, KGD4, RPN12, MNT2, ADH4, RAI1, TAD1, HAP2, EMC4, YGL230C, EDC1, MDM34, KIP3, NCS6, YPT32, POX1,
YGL204C, DSD1, HOS2, COX13, RPS26A, YGL185C, MND1, GTS1, ATG1, ROK1, CUP2, RAD54, SUT1, ARI1, RRT6, MRM2, PCL10, SNT2, YGL118C, CDC20, NSA1, YGL108C, MLC1, ARC1, YGK1,
USE1, NBP35, LIF1, MMS2, LCL3, YGL081W, MPC1, DBP3, RPB9, RAD6, SDS23, TYW3, TIF4632, RPT6, ALG13, RIM8, RNA15, DST1, MIG1, HOP2, AGA2, CGR1, PIB2, JAC1, BIL2,
SCL1, BRP1, RPN14, EFM5, TFG2, PRP18, ECT1, STF2, MSB2, YGR016W, DPC29, THG1, POP6, TIM21, YGR039W, KSS1, MTE1, TAM41, UFD1, SCM4, FMP48, RSC1, LST7, GID10, YGR067C,
UPF3, YGR079W, SLX9, PRP31, RRP46, GTF1, NOP7, CLD1, COG2, PPT1, SYF2, PRE9, LSB1, VPS62, BTN2, ENP2, ECL1, GPC1, RSR1, YGR153W, GTO1, MTR3, NSR1, RTS3, RBG2,
CBP4, SKI6, FYV8, MVB12, YGR210C, ZPR1, SMI1, BNS1, MIC26, KEL2, PEX21, MPC3, LSC2, SDA1, CPD1, SOL4, MGA1, RIE1, NOP19, PUP2, RAD2, HUA1, SLH1, EFG1, RNH70,
SCW4, PXR1, UPA1, ARN2, VMR1, GOS1, OPI1, APM2, OTU2, PRS3, YAP3, HSE1, OSH7, QCR10, LEU5, TCD1, GPA1, TIM10, STP2, DIA4, VPS29, ARD1, SLT2, VMA10, BCD1,
DOG2, FSH1, COX6, CIC1, CUP1-1, CUP1-2, CPR2, VMA22, RRP3, SSF1, RRP4, NOP10, PPE1, NMD2, LRP1, RPF1, GAR1, HXT1, GEP4, SBE22, GRE3, CDC12, UBA4, ORC6, ANS1,
IGO2, WSS1, YHR138C, RPL42B, CHS7, RPC10, IMP3, SPO12, LIN1, REC104, PEX18, DBP8, NMD3, OYE2, SSP1, PFS1, EGD2, UTP9, SKN7, CRG1, YHR214W, IMA3, SOA1, POT1, BNR1,
MCM10, TPM2, ASG1, RRT14, SIM1, POG1, RPI1, RHO3, PRM5, HPM1, MOB1, SLM1, SHQ1, YIL102C, BMT5, UTP25, SEC28, FIS1, EFM4, YRB2, ARC15, RGI2, MMF1, PKP1, GVP36,
CAP2, EMC5, FAF1, BAR1, DOT5, FAA3, NAS2, BET1, SGN1, STS1, YAP5, FLO11, INA22, MND2, YVH1, DAL1, NUC1, NCE101, PRP21, RPL39, MNN5, PFD1, SWI3, KRE9, RFA3,
TOH1, ASG7, HSP150, CIS3, INO1, SNA3, DAS1, RPA34, SMT1, SFH5, ROQ1, RPB4, MTC1, ALB1, NCA3, GZF3, UTP10, PRM10, YJL107C, IME2, GSM1, LSB6, CHS6, SAP185, APS3,
MAD3, COX16, PRE3, MPP10, SUI2, CAL4, PEX39, TMA22, ESS1, REC107, LSM8, SSC1, TAH11, ANB1, CYC1, ISY1, RAD7, HIT1, YJR056C, YAE1, RFC2, MOG1, YJR079W, EAF6, TMH11,
STE18, BIR1, GRR1, FIP1, IME1, RPL43B, SFC1, JJJ3, YUH1, AIM25, SOD1, JHD2, EFM3, MCM22, IPA1, MGM101, JEN1, URA1, YRA2, CBT1, ADD66, YKT6, MIA40, CNB1, HYM1,
FAT3, MTR2, COY1, STE3, SNU114, EBP2, MRPL38, YKL162C, ELF1, RCN1, RPS27A, DBR1, RPC25, LTV1, MRP8, CTK1, RCI50, PGM1, SRP21, KTI12, HAP4, GFA1, APE1, UTP11, CWP2,
YJU2, CAB3, RRP14, SMY1, DHR2, MUD2, YKL063C, BLI1, CSE4, MMO1, PHD1, SPC42, NFU1, AIM26, TCD2, CDC16, MAK11, MFI2, ATP7, ARC19, MRT4, CAP1, SFT1, DID4, MET14,
PAP1, YKR005C, MEH1, FOX2, TOF2, PRY2, MIC60, VPS51, NTR2, DBP7, SET3, DID2, YKR041W, UTH1, YKR045C, TRM2, UTP30, KTR2, TFA2, DRE2, SIS2, YKR075C, VPS501, RPF2, OMA1,
TGL4, PXL1, SRL3, PCK1, BAS1, SIR1, FLO10, VBA5, MMP1, GTT2, YLL056C, YCT1, YLL053C, AQY2, LDB18, ATG10, UBI4, HSP104, SSA2, EMC6, SOF1, DRS1, CMS1, NSE1, RLP24,
TEN1, PPR1, PML1, PSR2, IRC25, SNF7, COX12, AFB1, NFG1, FCF2, IES3, OSW2, ERG3, FYV7, RFU1, BUD20, BOS1, SIC1, HRT3, ICT1, LCL2, REA1, REX3, YLR108C, CCW12,
MSL5, TML25, SRN2, YPS1, YPS3, YLR122C, YLR126C, DCN1, USB1, CKI1, SLX4, TIS11, PUT1, RMP1, SMD3, STM1, PCD1, ACS2, RNH203, PUS5, UPS2, DPH5, IDP2, CBF5, RFX1,
RPL37A, MMR1, NCW2, PBA1, YKE2, HMX1, ATG38, CRR1, FRE1, CPR6, RSA3, UTP13, IFH1, UCC1, YLR225C, CDC42, GPN3, IRC20, SSP120, NDL1, YLR255C, YLR257W, LCB5, VPS63, TMA7,
DBP9, YLR278C, RSO55, ECI1, YLR287C, RPS30A, ATP14, YHC1, UBC12, CDA1, CDA2, MRPL15, BUD6, CWC24, YLR326W, TMA10, NMA1, MID2, SGD1, GAS2, CIS1, BUD8, YLR358C, YLR363W-A, RPS22B,
MDM30, ARC18, FBP1, CCW14, COX8, DUS3, CTR3, BER1, PUN1, VPS36, ATG23, TSR2, LSM3, RPL6B, FPR4, YLR456W, NBP1, YML131W, ERO1, COX14, TUB3, GTR1, YML119W, DAT1, ZDS2,
YML108W, PML39, SEC65, RAD10, GIM5, UTP14, UFO1, ALO1, ATP18, CFF1, FPR3, RPL6A, TEM1, SPC2, CYB2, TAF11, RAD33, ERG6, TRM12, MIX17, MVP1, ADI1, HXT2, BUD22, PEX9,
UBC7, TAP42, RSF1, RCH1, SUB1, YET2, ARG80, MCM1, ERB1, FAR3, FET3, SEN15, KAR5, AVO2, NAT4, MOT3, IRC21, VPS20, YMR084W, YMR085W, MTG1, ATP25, SRT1, SPG4, MED11,
MGR3, NCW1, EPO1, ECM16, RRB1, JLP2, ERG29, PSO2, TIF34, TPP1, HLJ1, EAR1, DDR48, SIP18, CTL1, ADD37, RTP1, HSC82, SGS1, GYL1, MRPL24, ICY1, VTI1, CIK1, CLN1,
MGL2, DML1, CEF1, FSH2, MRPL44, RPS10B, FUS2, TAF9, DFG5, RNT1, YHM2, ADG3, COA6, GTO3, HOR7, COX7, TIF11, YMR265C, RSN1, PRP24, TMA23, GPI12, RIT1, MRPL33, HAS1,
LIP1, YME2, ADH2, SCW10, UPA2, GLC8, PRE5, DIA1, YMR316C-A, SNO2, SNZ2, THI12, HXT14, PFS2, KRI1, TRF5, RFC3, PCL1, CUS2, POP3, HCH1, ALP1, IST1, LTO1, ATX1,
GIS2, RTC4, TEX1, MRPL17, VPS75, CWC25, SUI1, CSL4, PDR16, ELA1, JJJ1, CNM67, ATG4, RRG9, MRX7, MER1, YNL208W, RTT106, SPS18, PSY2, SLZ1, YNL193W, CHS1, DUG3, UBP10,
IPI3, RHO5, MRPL22, NOP13, MDG1, FMP41, IBD2, YNL162W-A, IGO1, CUZ1, INN1, RPC31, PGA2, LSM7, MFA2, YNL143C, AAH1, EAF7, FYV6, CPT1, NMA111, MRP35, TOM70, NCS2, MLS1,
DMA2, RPC19, DBP2, CYB5, NOP15, YAF9, MET4, MIC27, PHO23, RPS7B, YNL092W, RHO2, SNN1, END3, SAL1, TPM1, NIS1, IMP4, TOM7, YDJ1, MTQ1, GCD10, YNL058C, OCA2, MSG5,
COX5A, SNI445, SLM2, BDP1, NCE103, SIW14, CRZ1, RCM1, PBI2, SPO1, IDP3, SIS1, LST8, RLP7, DOM34, CIT1, ATO2, ATG3, CSE2, SMM1, RCF2, ARE2, MPP6, CPR8, ZNG1,
PPG1, ZRG17, MVD1, AGA1, TRM112, MSO1, NOG2, ESF2, YNR068C, CSS3, IMA2, ZPS1, GRE2, NOP8, RRP40, CDC33, MED7, YOL131W, YGK3, RPL25, MDH2, TRM13, MSN1, PTH4, SKM1,
MSB4, MDY2, ZEO1, INO4, TPT1, TRM10, MHF1, ATG34, ATG19, ATP19, BRX1, SDH5, HST1, PSH1, AIM39, LDS2, NTG2, NOP12, RPS15, PRE6, OPI10, SIL1, GAS5, YOL029C, YAP7,
TOS7, CMK2, IRC10, RCL1, MDM12, COQ10, TOP1, RPB11, YSP3, UTP23, TSR3, SGT2, SLG1, YOR008C-A, YOR019W, HSP10, BUB3, STI1, PEP12, CYC2, CUE5, IRC23, RSB1, ETT1, TMC1,
NOB1, SLD7, CKA2, YOR062C, YNG1, VPS5, UFE1, SKI7, RTS2, BUD21, VPS21, TMA46, RKI1, YOR097C, CRC1, RAS1, VAM3, RGS2, YOR111W, RIO1, PFY1, IAH1, BAG7, PNO1, SPP2,
PDR5, SLP1, PUP1, SME1, DDP1, SWT1, MED4, MPC54, SYC1, DCI1, MSB1, IES4, LIP5, MCA1, NOC2, RET1, PTP2, NPT1, RPB10, SPR2, AIM41, RCN2, RPB8, WTM1, YOR238W,
ESA1, SRL1, CLP1, TMA16, OSW1, CDC31, HNT3, RBL2, HRK1, YOR268C, YTM1, MOD5, CAF20, HEM4, RFM1, PLP2, YOR283W, RDL1, RRP36, MPD1, YOR289W, RRS1, YOR296W, MUM3, MBF1,
RAX1, YOR302W, CPA1, BIL1, RRG7, SPS4, YOR314W, SFG1, COT1, FAA1, FRT1, SNC2, YOR338W, TYE7, PYK2, PUT4, MNE1, TFB6, CIR2, SCP1, MRS6, NDD1, ALD4, YOR376W, RDR1,
FRE3, FIT2, FIT3, YOR385W, YOR389W, HSP33, HSP32, YPL278C, ATP15, DIM1, DIP5, CUB1, APM1, THI21, ATG41, SRP68, IQG1, CIN2, HSP82, YAR1, SUI3, NSL1, SSO1, YPL229W, LEA1,
PUS1, NIP7, HRR25, AFT2, CSM4, RSA1, CTI6, CBC2, CUP9, TRE1, DAP1, MEX67, MRX4, SVS1, PET20, AIM44, PRM4, RRD2, PRP46, ATG5, PPT2, PXA1, NOP53, FRK1, SPP1,
TAF14, IDI1, YPL113C, DPC25, SSE1, INA17, NOG1, RLM1, YPL088W, ELP3, SEN54, ATP4, YPL071C, YPL068C, CWC27, ALD6, LCL1, LGE1, KTR6, OAZ1, ARL3, ELC1, NOP4, SSN3, SKS1,
RMI1, ULP1, MRPS16, TAF3, RQC2, CHL1, AEP3, PDH1, HAL1, ICL2, HAA1, SUT2, YPR014C, YPR015C, DSS4, RLF2, ATP20, EAF3, CCL1, NTO1, GLN1, RPL43A, JID1, YPR064W, ROX1,
SPE3, NOT5, LTP1, OPY2, YPR078C, DIB1, MDM36, YPR084W, ASA1, RDS3, SNT309, PRE2, YTH1, MRD1, RRG8, CTR1, YLH47, SCD6, SPN1, MSS18, RRP15, NOC4, YPR148C, SUE1, URN1,
MAY24, PIN3, CUR1, RHO1, MRP2, BSP1, YPR172W, VPS4, CSA1, PRP4, AOS1, SMX3, RPO26, MLC2, RPC82, QCR2, AQY1, HPA2, ARR2, COX1, SNR84, SNR86, SNR87, ECM1, PEX22,
ACS1, BOL3, BOL1, SNC1, SAW1, MAK16, LDS1, NTG1, SYN8, DEP1, SWC3, SSA1, EFB1, BUD14, YAR064W, YAR066W, YAR068W, PHO11, MIX23, MRX3, ROX3, SCS22, MRP21, TEL1, SSA3,
KTI11, YBL071C, PRS4, SKT5, YEL1, CMC2, IAI11, PTH2, YBL055C, TOD6, ECM13, FUI1, PRE7, URA7, STU1, YBL029C-A, YBL029W, YBL028C, LSM2, RRN10, MCM2, HAP3, FUS3, LAA2, LDB7,
GPI18, RCR1, GRX7, FUR4, ETR1, CDS1, RKM3, HMT1, FIG1, GIP1, ZTA1, FMP23, REG2, MUM2, TSC3, YBR062C, CNM1, ECM2, NRG2, TIP1, TAT1, ALG14, YBR071W, HSP26, RPG1,
UBC4, TEC1, YBR085C-A, SIP4, EXO70, IML2, DLS1, MTR4, CHM7, RTT101, LOH1, IRC18, SNX4, TAD2, KAR2, HCA4, BET4, MAD2, ECM19, COQ21, TYC1, YCL012C, YDR003W-A, YDR034C-D, MHF2,
PCC1, SNR19, YDR034C-C, SNR17B, YDR210W-A, YER188C-A, SNR17A, YGR038C-B, SNR190, YGR027W-A, YGR161C-C, RUF5-2, LSO2, YGR240C-A, YHR022C-A, CMI7, DPI8, MCO6, LSO1, LLP1, SNR14, HSK3, DPA10, YLR361C-A, YML045W,
YSF3, SNR10, SNR18, DGR1, MIP6, MCO10, SNR13, YOR192C-A, YOR343W-B, YOR316C-A, YOR343W-A, COA2, LSR1, SPO24, SNR128, MNC1, 15S_RRNa, 21S_RRNa, SNR3, SNR31, SNR33, SNR34, SNR37, SNR4, SNR40,

Regulon: HEK2 regulon
Systematic name: YBL032W
Product: Hek2p
